(R)-pantothenate biosynthesis in Acidothermus cellulolyticus (strain ATCC 43068 / DSM 8971 / 11B)

Class: Cofactor biosynthesis

Sub-pathway: (R)-pantoate from 3-methyl-2-oxobutanoate
Step 1 of 2: 3-methyl-2-oxobutanoate hydroxymethyltransferase, gene panB (Acel_0917), UniProt A0LTD0, EC 2.1.2.11
  (6R)-5,10-methylene-5,6,7,8-tetrahydrofolate + 3-methyl-2-oxobutanoate + H2O = 2-dehydropantoate + (6S)-5,6,7,8-tetrahydrofolate [RHEA:11824]
  Cofactors: Mg(2+)
  Location: Cytoplasm
  Function: Catalyzes the reversible reaction in which hydroxymethyl group from 5,10-methylenetetrahydrofolate is transferred onto alpha-ketoisovalerate to form ketopantoate.
  Evidence for the pathway: by sequence model

Sub-pathway: beta-alanine from L-aspartate
Step 1 of 1: Aspartate 1-decarboxylase, gene panD (Acel_0212), UniProt A0LRC6, EC 4.1.1.11
  L-aspartate + H(+) = beta-alanine + CO2 [RHEA:19497]
  Cofactors: pyruvate
  Location: Cytoplasm
  Function: Catalyzes the pyruvoyl-dependent decarboxylation of aspartate to produce beta-alanine.
  Evidence for the pathway: by sequence model

Sub-pathway: (R)-pantothenate from (R)-pantoate and beta-alanine
Step 1 of 1: Pantothenate synthetase, gene panC (Acel_0211), UniProt A0LRC5, EC 6.3.2.1
  (R)-pantoate + beta-alanine + ATP = (R)-pantothenate + AMP + diphosphate + H(+) [RHEA:10912]
  Location: Cytoplasm
  Evidence for the pathway: by sequence model
